The φ11 Holin (φ11 Holin) Family (TC 1.E.11)

Transporter Classification Database family. Class 1: Channels/Pores; subclass 1.E: Holins. Superfamily: Holin Holin I Superfamily.

See 1.E for a generalized description of Holins. The pneumococcal EJ-1 phage holin (EJh) is a hydrophobic peptide (85 aas) with 2 putative TMSs displaying lethal inner membrane disruptive activity. The synthetic N-terminal TMS flanked by its N-terminal positively charged residues folds into a transmembrane α-helix that increases the membrane permeability. Oligomeric channels of various sizes form depending on the peptide to lipid ratio (Haro et al., 2003). By atomic force microscopy, peptide-induced membrane holes can be seen.